Organism: Homo sapiens
Source: UniProt tissue, tissue

Members (2):
1. BTBD9, REST

Category: Dopaminergic neurons of the substantia nigra